Candidate Homo sapiens genes, from OCR of the figure and alias matching: NRL, APC, CD4

Caption: Mechanism of the gut microbiota-gut-liver axis regulating the immune response in AIH. Dysbiosis of the gut microbiota produces microbe-associated molecular patterns (MAMPs), endotoxins, etc., activates the intestinal TLRs-NF-κB pathway, induces Mφ to release pro-inflammatory factors, and promotes the differentiation of CD4+ T cells into Th1/Th2/Th17 via APCs. Impaired intestinal barrier allows these products to translocate into the liver through the portal vein, where they activate intrahepatic TLRs and NOD-like receptor (NLR) inflammasomes to form a pro-inflammatory amplification loop: on one hand, producing damage-associated molecular patterns (DAMPs) and ROS, exacerbating hepatocyte injury; on the other hand, sensitizing CD4+ T cells through molecular mimicry mechanisms, amplifying autoimmune responses, and ultimately promoting the occurrence and development of AIH. SCFAs, short-chain fatty acids
Paper: Revealing the pathogenesis of autoimmune hepatitis and research progress in drug discovery from hepatic immune cells and intercellular communication signaling mechanisms. Jie Yang, et al. Front Immunol. 2026 Jun 18;17(NA). PMC13322928, F4
Pathway figure: The gut microbiota-gut-liver axis regulating the immune response in AIH
